Reaction class: C1x-C2x:*-*:C2x+C5x-C2x+C5x; C2y-C1y:*-*:C1y+C1z+C2x-C1y+C1z+C2x
KEGG reaction class RC01272 (atom-type changes at the reaction centre, the different atoms and the matched atoms)

Substrate-product pairs:
Codeinone / Neopinone

Reactions:
Codeinone <=> Neopinone (R05125)
